PRLR: pathway-derived functional interactions
Reactome functional interaction network. Organism: Homo sapiens.

PRLR acts on [activation, same complex, shared input] JAK2, STAT5A.
PRLR acts on [activation, shared input] GHR.
PRLR acts on and is inhibited (-) by [activation, inhibition] PTPN1.
PRLR is functionally linked, without direction, to [same complex, same reaction, shared input] BTRC, CUL1, RBX1, SH2B1, SKP1.
PRLR is functionally linked, without direction, to [same complex, shared input] CSH1, ERBB4, GH1, GH2, HBEGF, PRL, PTPN11, STAT5B.